Organism: Pseudomonas aeruginosa PAO1
Location: Cytoplasmic Membrane
General function: phosphorelay signal transduction system, transport, signal transduction
Specific function: protein binding, transporter activity, phosphorelay sensor kinase activity, signal transducer activity

Protein: conserved hypothetical protein (PA0575)